Organism: Orientia tsutsugamushi (strain Ikeda) (Rickettsia tsutsugamushi)

Sub-pathway: heme O from protoheme
Step 1 of 1: Protoheme IX farnesyltransferase, gene ctaB (OTT_1195), UniProt B3CTF6, EC 2.5.1.141
  heme b + (2E,6E)-farnesyl diphosphate + H2O = Fe(II)-heme o + diphosphate [RHEA:28070]
  Location: Cell inner membrane; Multi-pass membrane protein
  Evidence for the pathway: by sequence model

Pathway: heme O biosynthesis (porphyrin-containing compound metabolism) in Orientia tsutsugamushi (strain Ikeda) (Rickettsia tsutsugamushi).
